SLBP
Organism: Homo sapiens
Identifier: Q14493
Protein name: Histone RNA hairpin-binding protein

Regulation collected from pathway and interaction resources:
- CDK1 (Cyclin-dependent kinase 1) inhibits SLBP [HPRD, PhosphoSite, SIGNOR, Sparser, dbPTM, iPTMnet, phosphoELM; PMID 23286197, 18490441, 27773672, 12588979]
- CSNK2A1 (Casein kinase II subunit alpha) inhibits SLBP [HPRD, PhosphoSite, SIGNOR, iPTMnet, phosphoELM; PMID 12588979, 18490441, 22907757, 27254819]
- CDK2 (Cyclin-dependent kinase 2) acts on SLBP [NetworKIN, SIGNOR; PMID 17570479, 18490441]
- CCNA2+CDK2 complex inhibits SLBP [SIGNOR; PMID 18490441]
- Signalling regulators without a cited paper, each activates SLBP: AAAS, NUP153, NUP155, NUP188, NUP205, NUP210, NUP214, NUP35, NUP42, NUP43, NUP50, NUP85, NUP88, NUP93, NUP98, POM121, RAE1, RANBP2, SEH1L, TPR [Wang]
- AR (Androgen receptor) regulates transcription of SLBP [HTRIdb; PMID 20610535]
- MYC (Myc proto-oncogene protein) induces transcription of SLBP [DoRothEA-A, HTRI, HTRIdb, RegNetwork, TRED, DoRothEA confidence A; PMID 12695333]
- UPF1 (Regulator of nonsense transcripts 1) regulates transcription of SLBP [TRRUST; PMID 25016523]
- Phosphorylation at Thr61 by CSNK2A1 [HPRD, PhosphoSite, SIGNOR, phosphoELM; PMID 18490441]
- Phosphorylation at Thr62 by CDK1 [HPRD, PhosphoSite, SIGNOR, Sparser, dbPTM, phosphoELM; PMID 18490441, 27773672, 12588979]; CDK2 [KEA, SIGNOR, Sparser; PMID 17570479, 18490441, 27773672]; CCNA2 [KEA, SIGNOR, Sparser; PMID 17570479, 18490441, 27773672]
- Binding partners, no direction known: ERI1 [HINT, SPIKE; PMID 14536070, 23329046, 25002523, 16189514]; LSM10 [HPRD, MPPI; PMID 10207079]; MIF4GD [HINT, IntAct; PMID 23286197, 23804756]; ZNF473 [HPRD, SPIKE; PMID 11782445, 16189514]

Intercellular roles and location: intracellular